trans-Aconitate (cpd01563) in ModelSEED biochemistry

formula C6H3O6, charge -3, mass 171.0; SMILES O=C([O-])/C=C(\CC(=O)[O-])C(=O)[O-]; InChIKey GTZCVFVGUGFEME-HNQUOIGGSA-K

Synonyms: (1E)-prop-1-ene-1,2,3-tricarboxylate; (E)-prop-1-ene-1,2,3-tricarboxylate; trans-aconitic acid; ACONITATE ION; trans-Aconitic acid

KEGG C02341; MetaCyc CPD-225; ChEBI 15708; BiGG acon_T

Consumed in:
- trans-Aconitate <=> cis-Aconitate (rxn01606, EC 5.3.3.7)
- S-Adenosyl-L-methionine + trans-Aconitate <=> S-Adenosyl-homocysteine + (E)-3-(Methoxycarbonyl)pent-2-enedioate (rxn04016, EC 2.1.1.144)
- S-Adenosyl-L-methionine + trans-Aconitate <=> S-Adenosyl-homocysteine + (E)-2-(Methoxycarbonylmethyl)butenedioate (rxn04017, EC 2.1.1.145)
- S-Adenosyl-L-methionine + trans-Aconitate <=> S-Adenosyl-homocysteine + E-3-carboxyl-2-pentenedioate 5-methyl ester (rxn13218)
- H+ + trans-Aconitate => CO2 + Itaconate (rxn40604, EC 4.1.1.z)